Olfr532 (MGI:MGI:3030366)
GO-CAM causal activity model. Organism: Mus musculus.

Annotated activities:
- Or13a21 acts causally upstream of or within sensory perception of smell [sequence alignment: PMID 14611657]
- Or13a21 acts causally upstream of or within G protein-coupled receptor signaling pathway [sequence alignment: PMID 14611657]
- Or13a21 has olfactory receptor activity [sequence alignment: PMID 14611657]
Other statements:
- Or13a21 (located in membrane) [sequence alignment: PMID 14611657]